Pathway figure: HBV restriction in murine hepatocytes
Paper: Hepatitis B virus covalently closed circular DNA formation in murine hepatic cells uncovers a late entry block. Xupeng Hong, et al. Proc Natl Acad Sci U S A. 2026 Apr 28;123(17). PMC13123901, F6

Caption: In murine cells, ectopic expression of huNTCP allows HBV attachment and early entry, a step shared with HDV, whereas murine NTCP (mNTCP) does not support HBV entry. Our study indicates that murine hepatic and non-hepatic cells can support HBV cccDNA formation via the intracellular amplification pathway, suggesting that nucleocapsid uncoating and nuclear import of rcDNA are not restricted. Instead, our results point out a block at a late entry step prior to nucleocapsid uncoating that restricts productive HBV infection. Green checkmarks indicate steps that are permissive in murine cells, and the red cross marks the restricted step
